Meptyldinocap (2,4-DNOPC): biotransformation pathway (enviPath, Eawag-Soil (single-step))

The environmental fate of 2,4-DNOPC was investigated in a number of laboratory studies using phenyl ring-labelled material. Results of the laboratory route of aerobic degradation carried out at 10 and 20°C are available for 2,4-DNOPC in 2 different soils. Degradation studies by Whittle (1998) and Lewis (1995) were conducted in compliance with the current guidelines and showed that 2,4-DNOPC was degraded to 2,4-DNOP by hydrolysis with further incorporation into soil and the formation of CO2. The major metabolite, 2,4-DNOP, occurred under aerobic conditions up to a maximum of 22% AR. High levels of unextractable residues (up to 43% in Whittle, 42% in Lewis) occurred by study end. Polar metabolites occurred up to 31.7% by day 7, decreasing to 4.4% by day 30 in Whittle (one soil). These compounds were not further characterised. However, polar materials and other minor components did not exceed 10% AR in the soil tested in Lewis. The study in anaerobic soil showed that up to 13% polar material occurred by day 7. These were further characterised into a maximum of 15 components, of which none exceeded 3.2% AR. A study (Corden, 2001) investigating the degradation of 2,4-DNOP in 3 soil types has been submitted, and was evaluated by the Austrian RMS in the Addendum for dinocap. 2,4-DNOP degraded mainly to bound residues, CO2 and small (<5%) amounts of polar compounds.

Transformation steps:
1. CCCCCCC(C)C1=CC(=CC(=C1OC(=O)/C=C/C)N(=O)[O-])[N+](=O)[O-] => CCCCCCC(C)C1=CC(=CC(=C1O)N(=O)[O-])[N+](=O)[O-]